Candidate Homo sapiens genes, from OCR of the figure and alias matching: ATG5, ATF6, ATF4

Caption: Signaling mechanisms of the UPR system and autophagy in normal and malignant plasma cells. (A) Normal B cells and PCs use three primary pathways associated with the UPR that respond to proteasome stress. The PERK pathway inhibits eIF2B through phosphorylation to promote ATF4 expression, inducing transcription of ROS resistance genes. PERK causes both decreased and increased protein synthesis, but overall decreases protein synthesis. The ATF6 pathway can drive chaperone protein gene expression and XBP-1 activity in the IRE1 pathway. The IRE1 pathway increases XBP-1 activity, inducing expression of ATG5, an important factor involved in autophagy activation, linking the UPR with autophagy. (B) A representation of some of the changes to these systems in multiple myeloma. NFkB is constitutively activated in a significant proportion of MM neoplasms due to activating mutations. Elevated NFkB activity induces XBP-1 expression, promoting autophagy and uncontrolled B cell transformation to MM cells. Caspase-10 expression serves as a survival factor for MM cells by attenuating autophagy and preventing autophagic death due to cellular overactivation.
Paper: Autophagy and the Bone Marrow Microenvironment: A Review of Protective Factors in the Development and Maintenance of Multiple Myeloma. Kamron R. Hamedi, et al. Front Immunol. 2022;13:889954. PMC9161817, F1
Pathway figure: Autophagy and the Bone Marrow Microenvironment: A Review of Protective Factors in the Development and Maintenance of Multiple Myeloma
